# C1a-C1a:C1z+*-*+C8y:*-*; C1x-C8x:*-*:C1x+C1x-C8x+C8y; C1x-C8x:*-*:C1x+C2y-C8x+C8y; C1x-C8y:*-C1a:C1x+C1z-C8x+C8y; C1z-C8y:C1a-*:C1a+C1x+C2y-C1a+C8y+C8y
KEGG reaction class RC01965 (atom-type changes at the reaction centre, the different atoms and the matched atoms)

## Substrate-product pairs
beta-Carotene / beta-Isorenieratene
gamma-Carotene / Chlorobactene
Isorenieratene / beta-Isorenieratene

## Reactions
gamma-Carotene + 2 Acceptor <=> Chlorobactene + 2 Reduced acceptor (R07541)
beta-Carotene + 2 Acceptor <=> beta-Isorenieratene + 2 Reduced acceptor (R07857)
beta-Isorenieratene + 2 Acceptor <=> Isorenieratene + 2 Reduced acceptor (R07858)

## Pathways
Carotenoid biosynthesis (rn00906)
Biosynthesis of secondary metabolites (rn01110)

## Orthologs
carotenoid phi-ring synthase / carotenoid chi-ring synthase [EC:1.3.99.39 1.3.99.40] (K09879)
